SR 11302
Rattus norvegicus, Comparative Toxicogenomics Database, MeSH C106195

Interactions in context:
- SR 11302 inhibits the reaction [N-(piperidin-1-yl)-1-(2,4-dichlorophenyl)-1,4-dihydro-6-methylindeno(1,2-c)pyrazole-3-carboxamide results in increased expression of ARRB2 mRNA] (PMID 23174265)
- SR 11302 inhibits the reaction [N-(piperidin-1-yl)-1-(2,4-dichlorophenyl)-1,4-dihydro-6-methylindeno(1,2-c)pyrazole-3-carboxamide results in increased expression of HTR2A mRNA] (PMID 22791651)
